# Ultra-long-chain di-unsaturated (3R)-3-hydroxyacyl-[acyl-carrier protein]
KEGG compound C22871
Also called: Ultra-long-chain di-unsaturated (3R)-3-hydroxyacyl-[acp]

Properties:
* Formula: C5H8O2SR(R1)

Reactions:
* Ultra-long-chain di-unsaturated (3R)-3-hydroxyacyl-[acyl-carrier protein] + NADP+ <=> Ultra-long-chain di-unsaturated 3-oxo-fatty acyl-[acyl-carrier protein] + NADPH + H+ (R13271, EC 1.1.1.-)
* Ultra-long-chain di-unsaturated (3R)-3-hydroxyacyl-[acyl-carrier protein] <=> Ultra-long-chain di-unsaturated trans-2-enoyl-[acyl-carrier protein] + H2O (R13272, EC 4.2.1.-)

Pathways:
* Mycolic acid biosynthesis (map00074)
* Metabolic pathways (map01100)
* Biosynthesis of secondary metabolites (map01110)

Modules:
* Meromycolic acid biosynthesis, initiation and elongation FAS II (KasA and KasB) (M00886)

Comment:
* Generic compound in reaction hierarchy
* S-R = acyl-carrier protein
* R1 = di-unsaturated ultra-long-chain

Cross-references:
* PubChem: 497620223
